Organism: Haloarcula marismortui (strain ATCC 43049 / DSM 3752 / JCM 8966 / VKM B-1809) (Halobacterium marismortui)

Member: 7,8-didemethyl-8-hydroxy-5-deazariboflavin synthase, gene cofG (rrnAC3279), UniProt Q5UXN0, EC 4.3.1.32
  5-amino-5-(4-hydroxybenzyl)-6-(D-ribitylimino)-5,6-dihydrouracil + S-adenosyl-L-methionine = 7,8-didemethyl-8-hydroxy-5-deazariboflavin + 5'-deoxyadenosine + L-methionine + NH4(+) + H(+) [RHEA:55204]
  Cofactors: [4Fe-4S] cluster
  Function: Catalyzes the radical-mediated synthesis of 7,8-didemethyl-8-hydroxy-5-deazariboflavin from 5-amino-5-(4-hydroxybenzyl)-6-(D-ribitylimino)-5,6-dihydrouracil.
  Evidence for the pathway: by sequence model
Member: 5-amino-6-(D-ribitylamino)uracil--L-tyrosine 4-hydroxyphenyl transferase, gene cofH (rrnAC3278), UniProt Q5UXN1, EC 2.5.1.147
  5-amino-6-(D-ribitylamino)uracil + L-tyrosine + S-adenosyl-L-methionine = 5-amino-5-(4-hydroxybenzyl)-6-(D-ribitylimino)-5,6-dihydrouracil + 2-iminoacetate + 5'-deoxyadenosine + L-methionine + H(+) [RHEA:55200]
  Cofactors: [4Fe-4S] cluster
  Evidence for the pathway: by sequence model

Pathway: coenzyme F0 biosynthesis (cofactor biosynthesis) in Haloarcula marismortui (strain ATCC 43049 / DSM 3752 / JCM 8966 / VKM B-1809) (Halobacterium marismortui).
